Text mining of the figure suggests these Homo sapiens genes: AKT3, WNT4, MCM7, POLA2, FGFR1, SUMO2, ADSL, WNT11, DLL1, PLS3, LRP6, SUMO3, WDR45B, SAE1, WNT8A, FGF23, ZFYVE19, HEYL, FGF5, MCM3, KRAS, FGF19, PKIG, FGF22, LIMS1, SUMO1, PPAT, REXO2, SBDS, NCOA1, FZR1, MCM10, STMN1, JUN, GSK3B, UBE2B, RPS6KB2, FGF7, TFDP1, FGF8, WNT10B, ESR2, BRAF, DVL3, WNT9A, CCNE2, DVL1, RPS6KB1, MTOR, PHGDH, TCF7, WNT10A, LEF1, PRIM1, ORC6, WNT6, WNT7A, FGF21, ARHGEF35, BAX, MYC, FGF1, FGF4, PIK3CB, MCM4, HRAS, BAK1, UNK, NOTCH1, WNT9B, IGF1R, PTEN, LRP5, PROSER2, ATP6V1E1, PDCD6, WNT3, DCTD, WNT3A, KIT, SHC1, TNFSF11, POC1B, FZD7, SHC2, NOTCH4, UBXN7, IGBP1, FRAT2, HES5, FGF2, RTN1, RPGRIP1L, UPF2, DTYMK, PGR, FGF18, UBE2K, MCM8, FZD10, TNIK, MAP2K1, CTNNB1, ORC3, APC2, EGFR, ERBB2, AKT2, ZRANB2, POLE, NOTCH2, FZD8, HES1, SHC3, INSL4, ORC2, UBQLN4, ATP6V1C1, PIK3R2, SOS1, DLL3, CDKN1A, FGF6, PIK3R1, HEY2, WNT5A, BRCA1, DLL4, DCK, WNT5B, AGTR1, FGF10, AXIN1, PGAM1, WNT8B, NOTCH3, CSNK1A1, ITGA4, ILF3, GRB2, DBF4, WNT1, JAG1, FGF9, CCND1, MCM6, MCM2, TCF7L2, VCAM1, JAG2, FRAT1, PSMA5, AHCYL1, MCM5, NFKB2, ORC4, CDK4, ORC5, WNT7B, EGF, FGF16, IGF1, NCOA3, SP1, PIK3CD, CDK2, GOT1, DVL2, RB1, DDB2, E2F1, KSR1, RAF1, ARAF, E2F2, DUT, FLT4, TXNDC17, UBE2C, FGF20, TCF7L1, FGF17, CDC7, PRIM2, TP53, AKT1, FGF3, ATIC, SOS2, VPS4B, UFC1, FOS, SH3GL2, WNT2, POLE2, ZFYVE21, SHC4, CDK6, BRCA2, APC, FZD5, POC5, UBE2A, ESR1, EIF5A, WNT16, PIK3CA, E2F3, UBE2M, WDR1

Paper: PMC7320752
Pathway figure: Protein interaction pathway analysis in metastasis
